A compound

Reactions
  ATP + 3-(4-Hydroxyphenyl)pyruvate + Peptidyl-carrier protein <=> AMP + Diphosphate + this compound (R13506, EC 6.4.1.10)
  ATP + 3-(4-Hydroxyphenyl)pyruvate + this compound <=> AMP + Diphosphate + Atromentin + Peptidyl-carrier protein (R13507, EC 6.4.1.10)

Name of this compound: 3-(4-Hydroxyphenyl)pyruvoyl-[pcp]
KEGG compound C23041
Also called: 3-(4-Hydroxyphenyl)pyruvoyl-[peptidyl-carrier protein]
